One subsystem of iCBG21FR (BioModels MODEL2102050001), a genome-scale metabolic model of Corynebacterium glutamicum ATCC 13032: 5 reactions and 5 genes.

- L-Alanine <-> D-Alanine in the cytosol. Alanine racemase (EC 5.1.1.1), encoded by lcl_NC_006958_1_prot_WP_011013748_1_567.
- ATP + 2 D-Alanine <-> ADP + H+ + D-Alanyl-D-alanine + Phosphate in the cytosol. D-alanine-D-alanine ligase (reversible) (EC 6.3.2.4), encoded by lcl_NC_006958_1_prot_WP_011014285_1_1278.
- ATP + D-Alanyl-D-alanine + UDP-N-acetylmuramoyl-L-alanyl-D-gamma-glutamyl-meso-2,6-diaminopimelate -> H+ + ADP + Phosphate + UDP-N-acetylmuramoyl-L-alanyl-D-glutamyl-meso-2,6-diaminopimeloyl-D-alanyl-D-alanine in the cytosol. UDP-N-acetylmuramoyl-L-alanyl-D-glutamyl-meso-2,6-diaminopimeloyl-D-alanyl-D-alanine synthetase (EC 6.3.2.10), encoded by lcl_NC_006958_1_prot_WP_011014925_1_2055.
- Undecaprenyl phosphate + UDP-N-acetylmuramoyl-L-alanyl-D-glutamyl-meso-2,6-diaminopimeloyl-D-alanyl-D-alanine -> Undecaprenyl-diphospho-N-acetylmuramoyl-L-alanyl-D-glutamyl-meso-2,6-diaminopimeloyl-D-alanyl-D-alanine + UMP in the cytosol. Phospho-N-acetylmuramoyl-pentapeptide-transferase (meso-2,6-diaminopimelate) (EC 2.7.8.13), encoded by lcl_NC_006958_1_prot_WP_011014924_1_2054.
- Undecaprenyl-diphospho-N-acetylmuramoyl-L-alanyl-D-glutamyl-meso-2,6-diaminopimeloyl-D-alanyl-D-alanine + UDP-N-acetyl-D-glucosamine -> Undecaprenyl-diphospho-N-acetylmuramoyl-(N-acetylglucosamine)-L-ala-D-glu-meso-2,6-diaminopimeloyl-D-ala-D-ala + H+ + UDP in the cytosol. UDP-N-acetylglucosamine-N-acetylmuramyl-(pentapeptide)pyrophosphoryl-undecaprenol N-acetylglucosamine transferase (EC 2.4.1.227), encoded by lcl_NC_006958_1_prot_WP_003860372_1_2051.

Genes: lcl_NC_006958_1_prot_WP_011014285_1_1278, lcl_NC_006958_1_prot_WP_011013748_1_567, lcl_NC_006958_1_prot_WP_011014924_1_2054, lcl_NC_006958_1_prot_WP_003860372_1_2051, lcl_NC_006958_1_prot_WP_011014925_1_2055

Subsystem: G cgb01502